EC 2.3.1.109: arginine N-succinyltransferase

Other names: AOST; arginine and ornithine N(2)-succinyltransferase; arginine succinyltransferase; AST
Class: Transferases (EC 2.-.-.-) > Acyltransferases (EC 2.3.-.-) > Transferring groups other than amino-acyl groups (EC 2.3.1.-)
Reaction catalysed:
- succinyl-CoA + L-arginine = N(2)-succinyl-L-arginine + CoA + H(+)
Rhea reactions: succinyl-CoA + L-arginine = N(2)-succinyl-L-arginine + CoA + H(+) (RHEA:15185); succinyl-CoA + L-ornithine = N(2)-succinyl-L-ornithine + CoA + H(+) (RHEA:65020)
Comments:
- Also acts on L-ornithine.
- This is the first enzyme in the arginine succinyltransferase (AST) pathway for the catabolism of arginine.
- This pathway converts the carbon skeleton of arginine into glutamate, with the concomitant production of ammonia and conversion of succinyl-CoA into succinate and CoA.
- The five enzymes involved in this pathway are EC 2.3.1.109, EC 3.5.3.23, EC 2.6.1.81, EC 1.2.1.71 and EC 3.5.1.96.
Pathways recorded on its proteins:
- Amino-acid degradation; L-arginine degradation via AST pathway; L-glutamate and succinate from L-arginine (53)

Swiss-Prot proteins (53 in 52 organisms):
- Citrobacter koseri (strain ATCC BAA-895 / CDC 4225-83 / SGSC4696): astA (A8AHD9)
- Enterobacter sp. (strain 638): astA (A4W9J6)
- Escherichia coli (strain 55989 / EAEC): astA (B7L6M1)
- Escherichia coli (strain ATCC 8739 / DSM 1576 / NBRC 3972 / NCIMB 8545 / WDCM 00012 / Crooks): astA (B1IPI3)
- Escherichia coli (strain K12 / DH10B): astA (B1XGK8)
- Escherichia coli (strain K12 / MC4100 / BW2952): astA (C4ZZA3)
- Escherichia coli (strain K12): astA (P0AE37)
- Escherichia coli (strain SE11): astA (B6IBG7)
- Escherichia coli (strain SMS-3-5 / SECEC): astA (B1LDY4)
- Escherichia coli (strain UTI89 / UPEC): astA (Q1RB46)
- Escherichia coli O127:H6 (strain E2348/69 / EPEC): astA (B7USC8)
- Escherichia coli O139:H28 (strain E24377A / ETEC): astA (A7ZML5)
- Escherichia coli O157:H7: astA (P0AE38)
- Escherichia coli O157:H7 (strain EC4115 / EHEC): astA (B5YQ34)
- Escherichia coli O17:K52:H18 (strain UMN026 / ExPEC): astA (B7N583)
- Escherichia coli O1:K1 / APEC: astA (A1ABS8)
- Escherichia coli O45:K1 (strain S88 / ExPEC): astA (B7MAV8)
- Escherichia coli O6:H1 (strain CFT073 / ATCC 700928 / UPEC): astA (Q8FH00)
- Escherichia coli O6:K15:H31 (strain 536 / UPEC): astA (Q0TH83)
- Escherichia coli O7:K1 (strain IAI39 / ExPEC): astA (B7NT30)
- Escherichia coli O8 (strain IAI1): astA (B7M1F9)
- Escherichia coli O81 (strain ED1a): astA (B7MVM6)
- Escherichia coli O9:H4 (strain HS): astA (A8A0T9)
- Escherichia fergusonii (strain ATCC 35469 / DSM 13698 / CCUG 18766 / IAM 14443 / JCM 21226 / LMG 7866 / NBRC 102419 / NCTC 12128 / CDC 0568-73): astA (B7LQ45)
- Photorhabdus laumondii subsp. laumondii (strain DSM 15139 / CIP 105565 / TT01) (Photorhabdus luminescens subsp. laumondii): astA (Q7N2G8)
- Pseudomonas aeruginosa (strain ATCC 15692 / DSM 22644 / CIP 104116 / JCM 14847 / LMG 12228 / 1C / PRS 101 / PAO1): astA (P80357), aruG (P80358)
- Salmonella agona (strain SL483): astA (B5F845)
- Salmonella arizonae (strain ATCC BAA-731 / CDC346-86 / RSK2980): astA (A9MFG1)
- Salmonella dublin (strain CT_02021853): astA (B5FJD7)
- Salmonella enteritidis PT4 (strain P125109): astA (B5QWI9)
- Salmonella heidelberg (strain SL476): astA (B4TGE1)
- Salmonella newport (strain SL254): astA (B4T3Z5)
- Salmonella paratyphi A (strain AKU_12601): astA (B5BA71)
- Salmonella paratyphi A (strain ATCC 9150 / SARB42): astA (Q5PHB9)
- Salmonella paratyphi B (strain ATCC BAA-1250 / SPB7): astA (A9N277)
- Salmonella schwarzengrund (strain CVM19633): astA (B4TUC2)
- Salmonella typhi: astA (Q8Z6G0)
- Salmonella typhimurium (strain LT2 / SGSC1412 / ATCC 700720): astA (Q8ZPV1)
- Shigella boydii serotype 18 (strain CDC 3083-94 / BS512): astA (B2U3C9)
- Shigella boydii serotype 4 (strain Sb227): astA (Q321N9)
- Shigella dysenteriae serotype 1 (strain Sd197): astA (Q32G89)
- Shigella flexneri: astA (Q83L52)
- Shigella flexneri serotype 5b (strain 8401): astA (Q0T4V4)
- Shigella sonnei (strain Ss046): astA (Q3Z294)
- Yersinia enterocolitica serotype O:8 / biotype 1B (strain NCTC 13174 / 8081): astA (A1JS43)
- Yersinia pestis: astA (Q9ZC67)
- Yersinia pestis (strain Pestoides F): astA (A4TJU6)
- Yersinia pestis bv. Antiqua (strain Angola): astA (A9QZ62)
- Yersinia pestis bv. Antiqua (strain Antiqua): astA (Q1C8B0)
- Yersinia pseudotuberculosis serotype I (strain IP32953): astA (Q66B20)
- Yersinia pseudotuberculosis serotype IB (strain PB1/+): astA (B2K295)
- Yersinia pseudotuberculosis serotype O:3 (strain YPIII): astA (B1JMD2)
